NDUFA3 (NADH dehydrogenase (ubiquinone) 1 alpha subcomplex, 3, 9kDa)
Signalling relations curated in SPIKE. Organism: Homo sapiens.

- Member of: HP subcomplex (complex)